MNXR176946: RXN-716.c

Reaction: a reduced two electron carrier + cathasterone + O2 = teasterone + Acceptor + H2O
Not balanced or not checked.
EC numbers: 1.14.-.-

The same reaction in each source database:
- ModelSEED rxn24250 (RXN-716.c): O2 + Cathasterone + Donor-H2 = H2O + Teasterone + Acceptor
